SBML model, repository wikipathways/SARS-CoV-2-WikiPathways: WP5039
Converted automatically from a diagram. The converter did not recognize some arrows, so a reaction below may stand for an inhibition or another kind of link.

SARS-CoV-2 Innate immunity evasion mechanisms and cell-specific immune responses; Metabolic overview over ATII cells infection
[DataNode:-] Empty GraphId found. Replacing with: gen_dn_0 [DataNode:-] Empty GraphId found. Replacing with: gen_dn_1 [DataNode:-] Empty GraphId found. Replacing with: gen_dn_2 [DataNode:-] Empty GraphId found. Replacing with: gen_dn_3 [DataNode:-] Empty GraphId found. Replacing with: gen_dn_4 [DataNode:-] Empty GraphId found. Replacing with: gen_dn_5 [DataNode:-] Empty GraphId found. Replacing with: gen_dn_6 [DataNode:-] Empty GraphId found. Replacing with: gen_dn_7 [DataNode:-] Empty GraphId found. Replacing with: gen_dn_8 [DataNode:-] Empty GraphId found. Replacing with: gen_dn_9 [DataNode:-] Empty GraphId found. Replacing with: gen_dn_10 [DataNode:-] Empty GraphId found. Replacing with: gen_dn_11 [TRANSCRIPTION_TRANSLATION:e849d] Invalid interaction type. [STIMULATION:ba969] Invalid interaction type. [TRANSCRIPTION_TRANSLATION:ccae3] Invalid interaction type. [STIMULATION:e3a24] Invalid interaction type. [STIMULATION:a69de] Invalid interaction type. [STIMULATION:c290b] Invalid interaction type. [TRANSCRIPTION_TRANSLATION:b2f3d] Invalid interaction type. [STIMULATION:df020] Invalid interaction type. [STIMULATION:e021e] Invalid interaction type. [LINE:cb2d0] Invalid interaction type. [LINE:c1910] Invalid interaction type. [STIMULATION:b4cf0] Invalid interaction type. [STIMULATION:d6494] Invalid interaction type. [LINE:d7cd0] Invalid interaction type. [TRANSCRIPTION_TRANSLATION:idde2be3e1] Invalid interaction type. [LINE:a4481] Invalid interaction type. [STIMULATION:de802] Invalid interaction type. [STIMULATION:f6ee1] Invalid interaction type. [STIMULATION:bcb8e] Invalid interaction type. [STIMULATION:b2c4d] Invalid interaction type. [STIMULATION:bfa83] Invalid interaction type. [TRANSCRIPTION_TRANSLATION:a0f18] Invalid interaction type. [STIMULATION:c18f7] Invalid interaction type. [LINE:f5be7] Invalid interaction type. [STIMULATION:f8c93] Invalid interaction type. [STIMULATION:e32a1] Invalid interaction type. [LINE:fc186] Invalid interaction type. [LINE:fdd8b] Invalid interaction type. [STIMULATION:f12ae] Invalid interaction type. [LINE:f5bcb] Invalid interaction type. [LINE:bc934] Invalid interaction type. [LINE:b2c03] Invalid interaction type. [STIMULATION:f692c] Invalid interaction type. [STIMULATION:a0131] Invalid interaction type. [STIMULATION:c94fa] Invalid interaction type. [NETosis:a5b14] Shape can not be part of reaction. Tranforming to Unknown [dsRNA:cb56c] Shape can not be part of reaction. Tranforming to Unknown [:cfc78] Shape can not be part of reaction. Tranforming to Unknown [Protein synthesis:ec9ad] Shape can not be part of reaction. Tranforming to Unknown [ISGs:ad145] Shape can not be part of reaction. Tranforming to Unknown [Neutrophil recruitment:e62ae] Shape can not be part of reaction. Tranforming to Unknown [Cytotoxic Function:e0973] Shape can not be part of reaction. Tranforming to Unknown [Viral particle:fbdf9] Shape can not be part of reaction. Tranforming to Unknown [:cef7e] Shape can not be part of reaction. Tranforming to Unknown [:fd08c] Shape can not be part of reaction. Tranforming to Unknown [Regulation of MHC II expression and cytokine production:f8f8f] Shape can not be part of reaction. Tranforming to Unknown [RBD :c59c3] Shape can not be part of reaction. Tranforming to Unknown [Antiproliferative activity:adf72] Shape can not be part of reaction. Tranforming to Unknown [Viral particle:f62f1] Shape can not be part of reaction. Tranforming to Unknown [DMV:d806a] Shape can not be part of reaction. Tranforming to Unknown [BiopaxReference:ba1] Publication is invalid. [HeterodimerAssociationReaction:f6131] Reaction should contain at least 2 reactants. GraphId: f6131 [BiopaxReference:ba1] Publication is invalid. [HeterodimerAssociationReaction:cc670] Reaction should contain at least 2 reactants. GraphId: cc670 [HeterodimerAssociationReaction:adadb] Reaction should contain at least 2 reactants. GraphId: adadb [BiopaxReference:ba1] Publication is invalid. [HeterodimerAssociationReaction:b21db] Reaction should contain at least 2 reactants. GraphId: b21db [HeterodimerAssociationReaction:eb412] Reaction should contain at least 2 reactants. GraphId: eb412 [ReducedPhysicalStimulationReaction:b4cf0] Reaction should contain only one reactant and one product. [ReducedPhysicalStimulationReaction:d6494] Reaction should contain only one reactant and one product. [BiopaxReference:c71] Publication is invalid. [HeterodimerAssociationReaction:ab09f] Reaction should contain at least 2 reactants. GraphId: ab09f [BiopaxReference:ba1] Publication is invalid. [ReducedPhysicalStimulationReaction:b2c4d] Reaction should contain only one reactant and one product. [BiopaxReference:c58] Publication is invalid. [HeterodimerAssociationReaction:b66f3] Reaction should contain at least 2 reactants. GraphId: b66f3 [-:-] Miriam data (PUBMED: 33335518) for c18f7 already exists. Ignoring... [ReducedPhysicalStimulationReaction:c18f7] Reaction should contain only one reactant and one product. [HeterodimerAssociationReaction:f5211] Reaction should contain at least 2 reactants. GraphId: f5211 [HeterodimerAssociationReaction:e0d71] Reaction should contain at least 2 reactants. GraphId: e0d71 [HeterodimerAssociationReaction:e782a] Reaction should contain at least 2 reactants. GraphId: e782a [-:-] Miriam data (PUBMED: 33335518) for f12ae already exists. Ignoring... [ReducedPhysicalStimulationReaction:f12ae] Reaction should contain only one reactant and one product. [BiopaxReference:aed] Publication is invalid. [-:-] Miriam data (PUBMED: 33335518) for e97bb already exists. Ignoring... [UnknownPositiveInfluenceReaction:e97bb] Reaction should contain only one reactant and one product. [HeterodimerAssociationReaction:d6cd5] Reaction should contain at least 2 reactants. GraphId: d6cd5 [HeterodimerAssociationReaction:d1890] Reaction should contain at least 2 reactants. GraphId: d1890 [Complex:eb4ec] Empty element is invalid

Compartments: comp_0 (size 1); default (size 1)

Species
- fcec7: symbol species_0; in default; initial 0
- LGP2: symbol species_1; in default; initial 0; Ensembl ENSG00000108771
- orf9b [default]: symbol species_2; initial 0; UniProt P0DTD2
- nsp10: symbol species_3; in comp_0; initial 0; UniProt YP_009742617
- N [default]: symbol species_4; initial 0; UniProt P0DTC9 N
- CCL5: symbol species_5; in default; initial 0; Ensembl ENSG00000271503
- IL-6R [comp_0]: symbol species_6; initial 0; UniProt A0N0L5
- TNF: symbol species_7; in default; initial 0; UniProt P01375 TNF
- orf3a [default]: symbol species_8; initial 0; UniProt P0DTC3
- orf9b [default]: symbol species_9; initial 0; UniProt P0DTD2
- M [default]: symbol species_10; initial 0; UniProt P0DTC5
- CXCL9: symbol species_11; in default; initial 0; Ensembl ENSG00000138755
- BSG: symbol species_12; in default; initial 0; UniProt P35613 BSG. Basigin
- DDX58: symbol species_13; in default; initial 0; Ensembl ENSG00000107201. Binds to 5' PPP RNA region
- S1: symbol species_14; in default; initial 0
- Viral particle: symbol species_15; in default; initial 0
- ea56d: symbol species_16; in comp_0; initial 0
- TRADD: symbol species_17; in default; initial 0; Ensembl ENSG00000102871
- CASP8: symbol species_18; in default; initial 0; UniProt Q14790 CASP8. Caspase-8
- MX1 [comp_0]: symbol species_19; initial 0; GeneID 4599
- IFITM1 [default]: symbol species_20; initial 0; GeneID 8519
- CSF2: symbol species_21; in default; initial 0; UniProt P04141 CSF2. GM-CSF
- nsp13: symbol species_22; in default; initial 0; UniProt 6ZSL
- IL-6R [default]: symbol species_23; initial 0; UniProt A0N0L5
- e5c6f: symbol species_24; in default; initial 0
- FADD: symbol species_25; in default; initial 0; Ensembl ENSG00000168040
- HAVCR2: symbol species_26; in default; initial 0; GeneID 84868. TIM3
- AP-1 [default]: symbol species_27; initial 0; UniProt B3KNW1
- P53: symbol species_28; in default; initial 0; Ensembl ENSG00000115129
- CXCL13: symbol species_29; in default; initial 0; Ensembl ENSG00000156234
- CCL4: symbol species_30; in default; initial 0; Ensembl ENSG00000275302
- RAE1: symbol species_31; in default; initial 0; Ensembl ENSG00000101146
- TLR7: symbol species_32; in default; initial 0; Ensembl ENSG00000196664
- c69be: symbol species_33; in default; initial 0
- TBK1: symbol species_34; in default; initial 0; Ensembl ENSG00000183735
- TRAF6: symbol species_35; in default; initial 0; Ensembl ENSG00000175104
- IFNB1: symbol species_36; in default; initial 0; Ensembl ENSG00000171855
- TRAF5: symbol species_37; in default; initial 0; Ensembl ENSG00000082512
- LAG3: symbol species_38; in default; initial 0; GeneID 3902
- d00c2: symbol species_39; in default; initial 0
- IgA: symbol species_40; in default; initial 0
- CCL3: symbol species_41; in default; initial 0; Ensembl ENSG00000277632
- N [default]: symbol species_42; initial 0; UniProt P0DTC9 N
- CXCL12: symbol species_43; in default; initial 0; Ensembl ENSG00000107562
- IFIT2 [default]: symbol species_44; initial 0; GeneID 3433
- IFN-I [default]: symbol species_45; initial 0; pfam PF00143
- IFN-III: symbol species_46; in default; initial 0; pfam PF15177
- ISGs: symbol species_47; in comp_0; initial 0. Including MX1, IFTM1, IFIT2
- IRF3 [default]: symbol species_48; initial 0; Ensembl ENSG00000126456
- NFKB [default]: symbol species_49; initial 0; Ensembl ENSG00000109320
- Lung fibrosis: symbol species_50; in default; initial 0
- AP-1 [default]: symbol species_51; initial 0; UniProt B3KNW1
- f9695: symbol species_52; in comp_0; initial 0
- JAK1: symbol species_53; in default; initial 0; Ensembl ENSG00000162434
- CXCL2 [default]: symbol species_54; initial 0; GeneID 2920
- RIPK1 [default]: symbol species_55; initial 0; Ensembl ENSG00000137275
- TANK: symbol species_56; in default; initial 0; Ensembl ENSG00000136560
- CXCR2: symbol species_57; in default; initial 0; Ensembl ENSG00000180871
- CXCL17: symbol species_58; in default; initial 0; Ensembl ENSG00000189377
- LARP1: symbol species_59; in default; initial 0; Ensembl ENSG00000155506
- HDAC2: symbol species_60; in comp_0; initial 0; Ensembl ENSG00000196591
- orf6: symbol species_61; in default; initial 0; UniProt Q89226299
- IRF7 [default]: symbol species_62; initial 0; Ensembl ENSG00000185507
- b6cf9: symbol species_63; in comp_0; initial 0
- nsp5: symbol species_64; in comp_0; initial 0; UniProt Q87917582
- IRF3 [default]: symbol species_65; initial 0; Ensembl ENSG00000126456
- STAT1: symbol species_66; in default; initial 0; Ensembl ENSG00000115415
- species_67 [default]: initial 0
- CXCL8 [default]: symbol species_68; initial 0; Ensembl ENSG00000169429
- CD16: symbol species_69; in comp_0; initial 0; Ensembl ENSG00000117281
- NKG2A: symbol species_70; in comp_0; initial 0
- cfa40: symbol species_71; in comp_0; initial 0
- nsp15: symbol species_72; in default; initial 0; UniProt Q87917579
- nsp4: symbol species_73; in default; initial 0
- e01fa: symbol species_74; in comp_0; initial 0
- M [default]: symbol species_75; initial 0; UniProt P0DTC5
- species_76 [comp_0]: initial 0
- CXCL2 [default]: symbol species_77; initial 0; Ensembl ENSG00000081041
- Apoptosis: symbol species_78; in default; initial 0
- CXCL5: symbol species_79; in default; initial 0; Ensembl ENSG00000163735
- d3cf8: symbol species_80; in default; initial 0
- Neutrophil recruitment: symbol species_81; in default; initial 0
- TRAF2: symbol species_82; in default; initial 0; Ensembl ENSG00000127191
- Interferon gamma-1b: symbol species_83; in default; initial 0
- IgM: symbol species_84; in default; initial 0
- Cytotoxic Function: symbol species_85; in comp_0; initial 0
- IFIT2 [comp_0]: symbol species_86; initial 0; GeneID 3433
- TRAF3: symbol species_87; in default; initial 0; Ensembl ENSG00000131323
- STAT2: symbol species_88; in default; initial 0; Ensembl ENSG00000170581
- CXCL11: symbol species_89; in default; initial 0; Ensembl ENSG00000169248
- Regulation of MHC II 
expression and cytokine production: symbol species_90; in comp_0; initial 0
- IL-6: symbol species_91; in default; initial 0; UniProt B4DNV3
- MAVS: symbol species_92; in default; initial 0; Ensembl ENSG00000088888
- CXCL7: symbol species_93; in default; initial 0; Ensembl ENSG00000163736
- ACE2 [comp_0]: symbol species_94; initial 0; Ensembl ENSG00000130234
- IFITM1 [comp_0]: symbol species_95; initial 0; GeneID 8519
- bd84b: symbol species_96; in default; initial 0
- CXCL4: symbol species_97; in default; initial 0; Ensembl ENSG00000163737
- MDA5: symbol species_98; in default; initial 0; GeneID 424185
- NETosis: symbol species_99; in default; initial 0
- bf912: symbol species_100; in default; initial 0
- P300: symbol species_101; in default; initial 0; Ensembl ENSG00000100393
- CXCL8 [default]: symbol species_102; initial 0; Ensembl ENSG00000169429
- ea43c: symbol species_103; in comp_0; initial 0
- RIPK1 [default]: symbol species_104; initial 0; Ensembl ENSG00000137275
- RBD
: symbol species_105; in default; initial 0
- TFAP2A: symbol species_106; in comp_0; initial 0; Ensembl ENSG00000137203
- TGFB1: symbol species_107; in default; initial 0; Ensembl ENSG00000105329
- CXCL3: symbol species_108; in default; initial 0; Ensembl ENSG00000163734
- orf3a [default]: symbol species_109; initial 0; UniProt P0DTC3
- e8804: symbol species_110; in comp_0; initial 0
- SMAD3 [default]: symbol species_111; initial 0; Ensembl ENSG00000166949
- dsRNA: symbol species_112; in default; initial 0
- CXCL6: symbol species_113; in default; initial 0; GeneID 6372
- NFKB [default]: symbol species_114; initial 0; Ensembl ENSG00000109320
- NUP98: symbol species_115; in default; initial 0; Ensembl ENSG00000110713
- ef9ac: symbol species_116; in comp_0; initial 0
- CCL2: symbol species_117; in default; initial 0; Ensembl ENSG00000108691
- N [default]: symbol species_118; initial 0; UniProt P0DTC9 N
- CXCL10: symbol species_119; in default; initial 0; Ensembl ENSG00000169245
- Protein synthesis: symbol species_120; in default; initial 0
- DMV: symbol species_121; in default; initial 0
- MX1 [default]: symbol species_122; initial 0; GeneID 4599
- Antiproliferative activity: symbol species_123; in default; initial 0
- CXCL1: symbol species_124; in default; initial 0; Ensembl ENSG00000163739
- IFN-I [default]: symbol species_125; initial 0; GeneID 3438
- TRIM25: symbol species_126; in default; initial 0; Ensembl ENSG00000121060
- IRF7 [default]: symbol species_127; initial 0; Ensembl ENSG00000185507
- orf3b: symbol species_128; in default; initial 0; UniProt YP_009825053
- IFNAR2: symbol species_129; in default; initial 0; Ensembl ENSG00000159110
- IL-10: symbol species_130; in default; initial 0; UniProt P22301 IL10
- IFNAR1: symbol species_131; in default; initial 0; Ensembl ENSG00000142166
- KIR: symbol species_132; in comp_0; initial 0; Ensembl ENSG00000104970
- SMAD3 [default]: symbol species_133; initial 0; Ensembl ENSG00000166949
- ACE2 [default]: symbol species_134; initial 0; Ensembl ENSG00000130234
- nsp12: symbol species_135; in default; initial 0

Reactions
1. e849d (biochemical reaction): MX1 [default] => MX1 [comp_0]
   stimulator: ISGs
   PMID 33335518
2. b66f3: S1 => BSG
3. a0568: e01fa => cfa40
4. fdaed (biochemical reaction): NFKB [default] (species_49) => NFKB [default] (species_114)
5. db7f5: M [default] (species_10) => MDA5
   PMID 33372174, PMID 33101306
6. cc670: N [default] (species_42) => LARP1
   PMID 32353859
7. c1910: IL-6 <=> IL-6R [default]
   PMID 32416070, PMID 31986264
8. f012f: nsp4 => TRIM25
9. f6ee1: Interferon gamma-1b => P53
   PMID 33101306, PMID 15580300
10. f692c: fcec7 => Neutrophil recruitment
11. e021e: CXCR2 => NETosis
12. b5f9c (biochemical reaction): AP-1 [default] (species_51) => AP-1 [default] (species_27)
13. ba78e: M [default] (species_10) => DDX58
   PMID 33372174, PMID 33101306
14. b2c4d: IFNB1 => e8804
   complete inhibitor: N [default] (species_42)
   PMID 33335518
15. d1890: RIPK1 [default] (species_104) => bf912
16. fc186: TBK1 <=> IRF3 [default] (species_48)
   PMID 33101306
17. a4481: Cytotoxic Function <=> IL-6R [comp_0]
   PMID 33101306
18. e3a24: NKG2A => b6cf9
   PMID 33101306
19. bfa83: Viral particle => TGFB1
   PMID 33391280
   High levels of viral load stimulate TGFß production, which is locally secreted.
20. e782a: IL-6 => IL-6R [comp_0]
21. c8785 (biochemical reaction): IRF7 [default] (species_62) => IRF7 [default] (species_127)
22. d6cd5: orf3a [default] (species_8) => CASP8
   PMID 32555321
23. f5bcb: IRF7 [default] (species_62) <=> TBK1
   complete inhibitor: d3cf8
   PMID 33101306, PMID 32529952
24. b21db: S1 => ACE2 [default]
   PMID 33101306, PMID 19430490, PMID 33335518
25. ab09f: ef9ac => orf6
   PMID 32353859, PMID 32529952
26. f12ae: MDA5 => MAVS
   complete inhibitor: orf9b [default] (species_9)
   PMID 33101306, PMID 33335518
27. a0f18 (biochemical reaction): IFN-III => IFN-III
   stimulators: NFKB [default] (species_114), N [default] (species_42)
   PMID 17490702, PMID 33335518
28. e32a1: IL-6R [default] => NETosis
   PMID 33101306
29. e0d71: d00c2 => CXCR2
   PMID 33101306
30. c290b: species_67 [default] => fcec7
   PMID 32416070, PMID 33335518
31. f5211: nsp12 => RIPK1 [default] (species_104)
   PMID 32353859
32. e97bb: dsRNA => MDA5
   stimulator: LGP2
   PMID 33335518
33. idde2be3e1 (biochemical reaction): IFN-I [default] (species_45) => IFN-I [default] (species_125)
   stimulators: NFKB [default] (species_114), N [default] (species_42)
   PMID 17490702, PMID 33335518
34. fd17e (biochemical reaction): c69be => Lung fibrosis
35. ce121 (biochemical reaction): species_76 [comp_0] => d00c2
36. c94fa: SMAD3 [default] (species_111) => SMAD3 [default] (species_133)
   PMID 33101306
   TGF-beta signalling pathway enhanced; Observed in SARS-CoV hypothesises to be conserved in SARS-CoV-2
37. a69de: TANK => TBK1
38. df020: IFNB1 => P53
39. b2c03: Cytotoxic Function <=> KIR
   PMID 33101306
40. ba969: ea43c => TANK
41. f6131: nsp5 => HDAC2
   PMID 33101306, PMID 32353859
42. bcb8e: TGFB1 => IgA
   PMID 33391280
   The increase of TGFß production induces the IgA isotype switch.
43. eb412: nsp10 => TFAP2A
   PMID 33101306
44. fdd8b: Viral particle <=> S1
45. cb2d0: Cytotoxic Function <=> CD16
   PMID 33101306
46. f5be7: DMV <=> dsRNA
   PMID 33101306, PMID 33335518
47. b47a6: TRIM25 => DDX58
48. a3844 (biochemical reaction): P53 => Antiproliferative activity
49. c18f7: DDX58 => MAVS
   complete inhibitor: orf9b [default] (species_9)
   PMID 33101306, PMID 33335518
50. d7cd0: TBK1 <=> AP-1 [default] (species_51)
   PMID 33101306
51. b2f3d (biochemical reaction): IFITM1 [default] => IFITM1 [comp_0]
   stimulator: ISGs
   PMID 33335518
52. c830f: IgA => S1
   PMID 33391280
   Immunoglobulin A (IgA) can bind to the S1 domain of the SARS-CoV-2 spike protein leading to an early burst of IgA that may eliminate the virus in the respiratory mucosa and prevent the development of full adaptive immune response.
53. c8a5d: IgM => RBD

   PMID 33391280
   Immunolobulin M can bind to the RBD of the S1 domain of the SARS-CoV-2, acting as primary immune response. Type your comment here
54. a4b7d: e8804 => e01fa
   PMID 33335518
55. b4cf0: bf912 => NFKB [default] (species_49)
   complete inhibitor: d3cf8
   PMID 33101306
56. ccae3 (biochemical reaction): IFIT2 [default] => IFIT2 [comp_0]
   stimulator: ISGs
   PMID 33335518
57. a0131: HDAC2 => Regulation of MHC II 
expression and cytokine production
58. b3aaf: LARP1 => Protein synthesis
59. de9d0 (biochemical reaction): species_67 [default] => bd84b
   PMID 33101306, PMID 33335518
60. d6494: cfa40 => ISGs
   complete inhibitor: ea56d
   PMID 33335518
61. bc934: IL-6 <=> IL-6R [comp_0]
62. de802: CASP8 => Apoptosis
63. fd934 (biochemical reaction): IRF3 [default] (species_48) => IRF3 [default] (species_65)
64. adadb: Viral particle => ACE2 [comp_0]
65. f8c93: TFAP2A => Regulation of MHC II 
expression and cytokine production
66. e4ea3 (catalysis): dsRNA => DDX58
   PMID 26579391, PMID 33335518